Pathway figure: TGEV activates RIG-I/IFNB/STAT1 axis to promote NLRC5-mediated SLA-I upregulation
Paper: TGEV activates RIG-I/IFN-β/STAT1 axis to promote NLRC5-mediated SLA-I upregulation. Wenqian Wang, et al. Vet Res. 2026 Mar 9;57(NA). PMC13085429, F9
Text mining of the figure suggests these Homo sapiens genes: JAK1, STAT1, NLRC5, STAT2

Caption: Schematic illustration of TGEV activates RIG-I/IFN-β/STAT1 axis to promote NLRC5-mediated SLA-I upregulation. TGEV infection significantly upregulates SLA-I expression, a process mediated by the virus-induced upregulation of NLRC5. TGEV activates the cytoplasmic RNA sensor RIG-I, triggering a signaling cascade that leads to IFN-β production and subsequent STAT1 phosphorylation. The activated STAT1 then transcriptionally upregulates NLRC5, which in turn drives the expression of SLA-I and its antigen-processing components. The resulting enhancement of SLA-I surface expression contributes to the host antiviral response by inhibiting viral proliferation. Notably, the TGEV ORF7 protein plays a pivotal role in upregulating both NLRC5 and SLA-I during infection. This work delineates the RIG-I/IFN-β/STAT1 signaling pathway as a critical host–TGEV interaction mediator. Green circles marked with “p” designate the phosphorylated state of the corresponding proteins
